Organism: Homo sapiens

Regulation collected from pathway and interaction resources:
Binding partners, no direction known: TNKS2 [ELM, LMPID; PMID 22153077]

Target: BCR/ABL fusion
Identifier: A9UF02